EC 3.4.21.114: equine arterivirus serine peptidase

Reaction catalysed:
- Cleavage of (Glu/Gln)-|-(Gly/Ser/Ala) in arterivirus replicase translation products ORF1a and ORF1ab
Other names: 3C-like serine protease; 3C-like Ser protease; 3CLSP; arterivirus NSP4; chymotrypsin-like serine proteinase nsp4; equine arteritis virus serine peptidase; non-structural protein 4 serine protease
Comments:
- In the equine arterivirus (EAV), the replicase gene is translated into open reading frame 1a (ORF1a) and ORF1ab polyproteins.
- This enzyme is the main viral proteinase and processes five cleavage sites in the ORF1a protein and three in the ORF1b-encoded part of the ORF1ab protein to yield non-structural proteins (nsp5-nsp12).
- It combines the catalytic system of a chymotrypsin-like serine peptidase (His-Asp-Ser catalytic triad) with the substrate specificity of a 3C-like serine peptidase (Glu or Gln) at the P1 position and a small amino-acid residue (Gly, Ser or Ala) at the P1' position.
- Cleavage of ORF1ab by this enzyme is essential for viral replication.
- Belongs to peptidase family S32.
Class: Hydrolases (EC 3.-.-.-) > Acting on peptide bonds (peptidases) (EC 3.4.-.-) > Serine endopeptidases (EC 3.4.21.-)
